Reaction: L-asparagine [side 1] + Na(+) [side 2] + L-serine [side 2] = L-asparagine [side 2] + Na(+) [side 1] + L-serine [side 1]
Mass and charge balanced. Transport between compartments.
Compounds:
- L-asparagine (MNXM1107821; chebi:58048), C4H8N2O3, charge 0, SMILES NC(=O)C[C@H]([NH3+])C(=O)[O-]
- Na(+) (MNXM27; chebi:29101), Na, charge 1, SMILES [Na+]
- L-serine (MNXM737787; chebi:33384), C3H7NO3, charge 0, SMILES [NH3+][C@@H](CO)C(=O)[O-]

The same reaction in each source database:
- BiGG: Sodium [cytosol] + L-Serine [cytosol] + L-Asparagine [extracellular] = L-Asparagine [cytosol] + Sodium [extracellular] + L-Serine [extracellular]
- VMH: Sodium [extracellular] + L-asparagine [cytosol] + L-serine [extracellular] => Sodium [cytosol] + L-asparagine [extracellular] + L-serine [cytosol]

Names: L-serine/L-asparagine Na-dependent exchange (Ser-L in)

Source identifiers: BiGG SERASNNaEx, VMH SERASNNaEx
MetaNetX MNXR104331
